A compound

Properties
- Formula: C15H18Cl2N2O
- Exact mass: 312.0796
- Mol weight: 313.22

Classification
- Pesticides > Pesticides > Fungicides > Amide fungicides

The compound described above: Diclocymet
KEGG compound C18518

Cross-references
- CAS: 139920-32-4
- PubChem: 124489192
- ChEBI: 81799
